Coenzyme A biosynthesis in Xylella fastidiosa (strain M23)

Class: Cofactor biosynthesis

Sub-pathway: CoA from (R)-pantothenate
Step 1 of 5: Type III pantothenate kinase, gene coaX (XfasM23_1137), UniProt B2I5C0, EC 2.7.1.33
  (R)-pantothenate + ATP = (R)-4'-phosphopantothenate + ADP + H(+) [RHEA:16373]
  Cofactors: NH4(+), K(+)
  Location: Cytoplasm
  Evidence for the pathway: by sequence model
Step 4 of 5: Phosphopantetheine adenylyltransferase, gene coaD (XfasM23_0268), UniProt B2I7J1, EC 2.7.7.3
  (R)-4'-phosphopantetheine + ATP + H(+) = 3'-dephospho-CoA + diphosphate [RHEA:19801]
  Cofactors: Mg(2+)
  Location: Cytoplasm
  Evidence for the pathway: by sequence model
